MNXR191836: reaction in the MetaNetX namespace

Reaction: 1-hexadecanoyl-sn-glycerol + H(+) + phosphocholine = 1-hexadecanoyl-sn-glycero-3-phosphocholine + H2O
Mass and charge balanced.
Compounds:
- 1-hexadecanoyl-sn-glycerol (MNXM1107665; chebi:75542), C19H38O4, charge 0, SMILES CCCCCCCCCCCCCCCC(=O)OC[C@@H](O)CO
- H(+) (MNXM1; mnx:PROTON), H, charge 1, SMILES [H+]
- phosphocholine (MNXM229; chebi:295975), C5H13NO4P, charge -1, SMILES C[N+](C)(C)CCOP(=O)([O-])[O-]
- 1-hexadecanoyl-sn-glycero-3-phosphocholine (MNXM1107742; chebi:72998), C24H50NO7P, charge 0, SMILES CCCCCCCCCCCCCCCC(=O)OC[C@@H](O)COP(=O)([O-])OCC[N+](C)(C)C
- H2O (WATER; mnx:WATER), H2O, charge 0, SMILES [H]O[H]

The same reaction in each source database:
- Rhea 41119: 1-hexadecanoyl-sn-glycero-3-phosphocholine + H2O = 1-hexadecanoyl-sn-glycerol + phosphocholine + H(+)
